Zfp523 (MGI:MGI:2687278)
GO-CAM causal activity model. Organism: Mus musculus.

Annotated activities:
- Zfp523 has protein binding; input Tbp [physical interaction: PMID 16522640]